EC 3.2.1.51: alpha-L-fucosidase (BRENDA) (part 4 of 8)
Reaction: an alpha-L-fucoside + H2O = L-fucose + an alcohol

Protein in Emticicia oligotrophica: studied in [Liu 2016]
Substrates and products in Emticicia oligotrophica: 3-fucosyllactose + H2O -> L-fucose + (cleavage of alpha-1,3 bond, low efficiency) [Liu 2016]; 3-fucosyllactose + H2O -> L-fucose + ? (cleavage of alpha-1,3 bond) [Liu 2016]; 4-nitrophenyl-alpha-L-fucopyranoside + H2O -> 4-nitrophenol + L-fucose [Liu 2016]; lacto-N-difucohexaose I + H2O -> L-fucose + ? (cleavage of alpha-1,4 bond) [Liu 2016]; lacto-N-difucohexaose II + H2O -> L-fucose + ? (cleavage of alpha-1,4 bond) [Liu 2016]; lacto-N-fucopentaose + H2O -> L-fucose + (cleavage of alpha-1,3 bond) [Liu 2016]; lacto-N-fucopentaose + H2O -> L-fucose + (cleavage of alpha-1,3 bond, low efficiency) [Liu 2016]; mono-sialylated-galactosylated biantennary N-glycan-core-substituted with alpha-(1->6)-linked fucose + H2O -> L-fucose + ? [Liu 2016]; the enzyme can only cleave alpha1,3-linked fucose residues from 3-fucosyllactose and lacto-N-fucopentaose III with low efficiency [Liu 2016]; the enzyme hydrolyzes alpha-(1->6)-linked fucose exclusively [Liu 2016]; the enzyme showed good hydrolytic activities towards various alpha1,3- and alpha1,4-bearing fucosyloligosaccharide glycan structures, whereas no defucosylation is observed with the tested alpha1,2- and alpha1,6-fucose containing oligosaccharides [Liu 2016]
Metals and ions in Emticicia oligotrophica: Ca2+ (1 mM, 50% increase in activity) [Liu 2016]; Ca2+ (1 mM, 133% increase in activity) [Liu 2016]; Mg2+ (1 mM, 76% increase in activity) [Liu 2016]; Mn2+ (1 mM, 56% increase in activity) [Liu 2016]; Mn2+ (1 mM, 64% increase in activity) [Liu 2016]; Zn2+ (1 mM, 99% increase in activity) [Liu 2016]
Inhibitors (-) in Emticicia oligotrophica: Ca2+ (1 mM, 47% loss of activity of Eo3066) [Liu 2016]; Mn2+ (1 mM, 39% loss of activity of Eo3066) [Liu 2016]; Zn2+ (1 mM, 42% loss of activity of Eo3066) [Liu 2016]
KM in Emticicia oligotrophica: 0.75 mM for 4-nitrophenyl-alpha-L-fucopyranoside (pH 6.5, 37°C) [Liu 2016]; 8.41 mM for 4-nitrophenyl-alpha-L-fucopyranoside (pH 6.5, 37°C) [Liu 2016]; 8.63 mM for 4-nitrophenyl-alpha-L-fucopyranoside (pH 6.5, 37°C) [Liu 2016]
kcat in Emticicia oligotrophica: 0.04 s-1 for 4-nitrophenyl-alpha-L-fucopyranoside (pH 6.5, 37°C) [Liu 2016]; 3.61 s-1 for 4-nitrophenyl-alpha-L-fucopyranoside (pH 6.5, 37°C) [Liu 2016]; 3.73 s-1 for 4-nitrophenyl-alpha-L-fucopyranoside (pH 6.5, 37°C) [Liu 2016]
Specific activity in Emticicia oligotrophica: 0.3 µmol/min/mg (substrate: 4-nitrophenyl-alpha-L-fucopyranoside, pH 6.5, 37°C) [Liu 2016]; 0.34 µmol/min/mg (substrate: 4-nitrophenyl-alpha-L-fucopyranoside, pH 6.5, 37°C) [Liu 2016]; 2.22 µmol/min/mg (substrate: 4-nitrophenyl-alpha-L-fucopyranoside, pH 6.5, 37°C) [Liu 2016]
Subunits in Emticicia oligotrophica: x * 55000, SDS-PAGE [Liu 2016]; homooligomer (x * 52000, SDS-PAGE) [Liu 2016]; homooligomer (x * 59000, SDS-PAGE) [Liu 2016]
Molecular weight in Emticicia oligotrophica: 52000 Da (SDS-PAGE) [Liu 2016]; 55000 Da (SDS-PAGE) [Liu 2016]; 59000 Da (SDS-PAGE) [Liu 2016]; 100000 Da (more than 100000 Da, non-denaturing PAGE) [Liu 2016]
pH optimum in Emticicia oligotrophica: 6 [Liu 2016]; 6.5 [Liu 2016]; 6.5 (assay at) [Liu 2016]; 7 [Liu 2016]
pH range in Emticicia oligotrophica: 5.5-7 (pH 5.5: about 40% of maximal activity, pH 7.0: about 60% of maximal activity) [Liu 2016]; 5.5-7 (pH 5.5: about 60% of maximal activity, pH 7.0: about 70% of maximal activity) [Liu 2016]; 6-8.5 (pH 6.0: about 30% of maximal activity, pH 8.5: about 50% of maximal activity) [Liu 2016]
Temperature optimum in Emticicia oligotrophica: 30 °C [Liu 2016]; 37 °C (assay at) [Liu 2016]; 42 °C [Liu 2016]
Temperature range in Emticicia oligotrophica: 15-42 °C (5°C: about 55% of maximal activity, 42°C: about 50% of maximal activity) [Liu 2016]; 25-50 °C (25°C: about 70% of maximal activity, 50°C: about 30% of maximal activity) [Liu 2016]; 30-50 °C (30°C: about 40% of maximal activity, 50°C: about 70% of maximal activity) [Liu 2016]
Thermal stability in Emticicia oligotrophica: 42 °C (activity decreases rapidly above 42°C) [Liu 2016]; 60 °C (almost complete inactivation) [Liu 2016]; 70 °C (almost complete inactivation) [Liu 2016]
Cloning in Emticicia oligotrophica: expression in Escherichia coli BL21 [Liu 2016]
Application in Emticicia oligotrophica: analysis (the facile recombinant expression procedure and the peculiar substrate specificities make the enzyme an attractive candidates for bioanalytical applications) [Liu 2016]; analysis (the facile recombinant expression procedure and the peculiar substrate specificities make these enzymes attractive candidates for bioanalytical applications) [Liu 2016]; analysis (tool for the analysis and modification of human and animal milk oligosaccharides) [Liu 2016]; synthesis (the transfucosylation ability of one of the fucosidase isoform might be of interest for the synthesis of fucosides) [Liu 2016]
Names used in Emticicia oligotrophica: Eo0918 [Liu 2016]; Eo3066 [Liu 2016]; Eo3812 [Liu 2016]

Protein in Pomacea canaliculata: studied in [Hirata 1996, Hirata 1998, Endo 1993]
Natural substrates and products in Pomacea canaliculata: 2'-fucosyllactitol + H2O -> alpha-L-fucose + lactitol [Endo 1993]; Fuc-alpha-(1-2)-Gal-beta-(1-3)-GlcNAc-beta-(1-4)-Glc + H2O -> Gal-beta-(1-3)-GlcNAc-beta-(1-4)-Glc + alpha-L-fucose (lacto-N-fucopentaitol I, NaBH4-reduced oligosaccharide) [Endo 1993]; Fuc-alpha-(1-2)-Gal-beta-(1-3)-[Fuc-alpha-(1-4)]-GlcNAc-beta-(1-3)-Gal-beta-(1-4)-Glc + H2O -> Gal-beta-(1-3)-[Fuc-alpha-(1-4)]-GlcNAc-beta-(1-3)-Gal-beta-(1-4)-Glc + alpha-L-fucose (lacto-N-difucohexaitol I, NaBH4-reduced oligosaccharide) [Endo 1993]; Fuc-alpha-(1-2)-Gal-beta-(1-4)-[Fuc-alpha-(1-3)]-GlcNAc-beta-(1-3)-Gal-beta-(1-4)-Glc + H2O -> Gal-beta-(1-4)-[Fuc-alpha-(1-3)]-GlcNAc-beta-(1-3)-Gal-beta-(1-4)-Glc + alpha-L-fucose (hydrolysis of Fuc-alpha-(1-2)-Gal- and Fuc-alpha-(1-4)-GlcNAc- and Fuc-alpha-(1-6)-GlcNAc- linkages but hardly the Fuc-alpha-(1-3)-GlcNAc-linkage) [Endo 1993]; Gal-beta-(1-3)-GlcNAc-beta-(1-3)-[Fuc-alpha-(1-4)]-Gal-beta-(1-4)-Glc + H2O -> alpha-L-fucose + Gal-beta-(1-3)-GlcNAc-beta-(1-3)-Gal-beta-(1-4)-Glc (lacto-N-fucopentaitol II, NaBH4-reduced oligosaccharide) [Endo 1993]; Gal-beta-(1-4)[Fuc-alpha-(1-3)]-Glc + H2O -> Gal-beta-(1-4)-Glc + alpha-L-fucose (very slow hydrolysis, NaBH4-reduced oligosaccharide) [Endo 1993]; [Man-alpha-(1->6)]-[Man-alpha-(1->3)]-Man-beta-(1->4)-GlcNAc-beta-(1->4)-[Fuc-alpha-(1->6)]GlcNAc + H2O -> [Man-alpha-(1->6)]-[Man-alpha-(1->3)]-Man-beta-(1->4)-GlcNAc-beta-(1->4)-GlcNAc + alpha-L-fucose [Endo 1993]
Substrates and products in Pomacea canaliculata: 4-nitrophenyl-alpha-L-fucopyranoside + H2O -> 4-nitrophenol + alpha-L-fucose [Hirata 1996, Hirata 1998, Endo 1993]; GlcNAc-beta-(1-2)-Man-alpha-(1-6)-[GlcNAc-beta-(1-2)-Man-alpha-(1-3)]-[Xyl-beta-(1-2)]-Man-beta-(1-4)-GlcNAc-beta-(1-4)-[Fuc-alpha-(1-3)]-GlcNAc-pyridylaminoside + H2O -> alpha-L-fucose + [GlcNAc-beta-(1-2)-Man-alpha-(1-6)]-[GlcNAc-beta-(1-2)-Man-alpha-(1-3)]-[Xyl-beta-(1-2)]-Man-beta-(1-4)-GlcNAc-beta-(1-4)-GlcNAc-pyridylaminoside (not completely hydrolysed due to steric hinderance by beta-(1-2)-GlcNAc residues) [Hirata 1996]; Man-beta-(1-6)-[Man-alpha-(1-3)-Xyl-beta-(1-2)]-Man-beta-(1-4)-GlcNAc-beta-(1-4)-[Fuc-alpha-(1-3)]-GlcNAc-pyridylaminoside + H2O -> alpha-L-fucose + Man-beta-(1-6)-[Man-alpha-(1-3)-Xyl-beta-(1-2)]-Man-beta-(1-4)-GlcNAc-beta-(1-4)-GlcNAc-pyridylaminoside [Hirata 1996]; Xyl-beta-(1-2)-Man-beta-(1-4)-GlcNAc-beta-(1-4)-[Fuc-alpha-(1-3)]-GlcNAc-pyridylaminoside + H2O -> alpha-L-fucose + Xyl-beta-(1-2)-Man-beta-(1-4)-GlcNAc-beta-pyridylaminoside [Hirata 1996]; Fuc-alpha-(1-2)-Gal-beta-(1-4)-[Fuc-alpha-(1-3)]-GlcNAc-beta-(1-3)-Gal-beta-(1-4)-Glc + H2O -> Gal-beta-(1-4)-[Fuc-alpha-(1-3)]-GlcNAc-beta-(1-3)-Gal-beta-(1-4)-Glc + alpha-L-fucose (NaBH4-reduced oligosaccharide, hydrolysis of Fuc-alpha-(1-2)-Gal- and Fuc-alpha-(1-4)-GlcNAc- and Fuc-alpha-(1-6)-GlcNAc- linkages but hardly the Fuc-alpha-(1-3)-GlcNAc-linkage) [Endo 1993]; Gal-beta-(1-4)[Fuc-alpha-(1-3)]-Glc + H2O -> Gal-beta-(1-4)-Glc + alpha-L-fucose (NaBH4-reduced oligosaccharide, very slow hydrolysis) [Endo 1993]; [Man-alpha-(1->6)]-[Man-alpha-(1->3)]-Man-beta-(1->4)-GlcNAc-beta-(1->4)-[Fuc-alpha-(1->6)]GlcNAc + H2O -> [Man-alpha-(1->6)]-[Man-alpha-(1->3)]-Man-beta-(1->4)-GlcNAc-beta-(1->4)-GlcNAc + alpha-L-fucose (subscript OT is used to indicate NaBH4-reduced oligosaccharide) [Endo 1993]
Inhibitors (-) in Pomacea canaliculata: 4-chloromercuribenzoate (71% inhibition at 1 mM) [Hirata 1996]
KM in Pomacea canaliculata: 0.45 mM for 4-nitrophenyl-alpha-L-fucopyranoside [Endo 1993]; 1.18 mM for 2'-fucosyllactitol [Endo 1993]
Specific activity in Pomacea canaliculata: 5.3 µmol/min/mg [Endo 1993]
Source tissue in Pomacea canaliculata: viscus [Hirata 1996, Hirata 1998]; hepatopancreas [Endo 1993]
Post-translational modification in Pomacea canaliculata: glycoprotein [Hirata 1996]; glycoprotein 4.7%, w/w, mannose content for isoform F1, 5%, w/w, mannose content for isoforms F2 [Hirata 1998]
Subunits in Pomacea canaliculata: tetramer (4 * 54000, SDS-PAGE) [Hirata 1996]; oligomer contains subunits of 55 kDa and 52 kDa, SDS-PAGE [Hirata 1998]; tetramer (4 * 60000, SDS-PAGE) [Endo 1993]
Molecular weight in Pomacea canaliculata: 54000 Da (4 * 54000, SDS-PAGE) [Hirata 1996]; 230000 Da (sedimentation equilibrium centrifugation) [Hirata 1996]; 260000 gel filtration [Hirata 1998]; 60000 Da (4 * 60000, SDS-PAGE) [Endo 1993]; 260000 Da (gel filtration) [Endo 1993]
pH optimum in Pomacea canaliculata: 3.2-5.2 [Hirata 1996]; 5.7 [Hirata 1996]; 2.5 (two pH-optima) [Endo 1993]; 5 (two pH-optima) [Endo 1993]
pH stability in Pomacea canaliculata: 4-10 (fairly stable within) [Hirata 1996]; 4 7 isoform F1: stable within [Hirata 1998]; 4.5 7 isoform F2: stable within [Hirata 1998]
Thermal stability in Pomacea canaliculata: 65 °C (fairly stable up to) [Hirata 1996]
Purification in Pomacea canaliculata: to homogeneity, chromatography steps [Hirata 1996, Endo 1993]; to homogeneity, chromatography techniques, two isoforms: F1, F2 [Hirata 1998]
Application in Pomacea canaliculata: analysis (studies of structures and functions of glycoconjugates and oligosaccharides due to unique substrate specificity) [Endo 1993]
KM (mM) in Pomacea canaliculata: 0.23 4-nitrophenyl-alpha-L-fucopyranoside isoform F2 [Hirata 1998]; 0.242 4-nitrophenyl-alpha-L-fucopyranoside isoform F1 [Hirata 1998]
Specific activity (µmol/min/mg) in Pomacea canaliculata: 5.69 isoform F2 [Hirata 1998]; 5.89 isoform F1 [Hirata 1998]
Temperature Stability [°C] in Pomacea canaliculata: 60 65 isoform F2: stable up to [Hirata 1998]; 65 isoform F1: stable up to [Hirata 1998]
pH Optimum in Pomacea canaliculata: 3.5 5.5 isoforms F1 [Hirata 1998]; 4 6 isoforms F2 [Hirata 1998]

Protein in Fusarium oxysporum: studied in [Yamamoto 1986, Yano 1985, Blaser 2000]
Natural substrates and products in Fusarium oxysporum: fucoidan + H2O -> alpha-L-fucose + ? [Yamamoto 1986]; gastric mucin + H2O -> alpha-L-fucose + ? (porcine) [Yamamoto 1986]; saliva + H2O -> alpha-L-fucose + ? (Ulex europaeus) [Yano 1985]
Substrates and products in Fusarium oxysporum: 4-nitrophenyl-alpha-L-fucopyranoside + H2O -> 4-nitrophenol + alpha-L-fucose [Yamamoto 1986, Yano 1985]; p-nitrophenyl alpha-L-fucoside + H2O -> p-nitrophenol + alpha-L-fucose [Blaser 2000]
Inhibitors (-) in Fusarium oxysporum: alpha-L-fucose (90% competitive inhibition at 5 mM, Ki: 0.12 mM) [Yamamoto 1986]; Hg2+ (complete inhibition at 1 mM) [Yamamoto 1986]; alpha-L-fucose (85% inhibition at 2.5 mM) [Yano 1985]; D-arabinose (95% inhibition at 2.5 mM) [Yano 1985]; Hg2+ (marked inhibition at 20 mM) [Yano 1985]; (1R,2R,3R,4R,5R)-4-amino-5-methylcyclopentane-1,2,3-triol [Blaser 2000]; (1R,2R,3R,4S,5R)-4-amino-5-methylcyclopentane-1,2,3-triol [Blaser 2000]; (R)-2-aminobutanol [Blaser 2000]; (S)-2-aminobutanol [Blaser 2000]; alpha-L-fuco-N-benzyl aminocyclopentitol [Blaser 2000]
Ki in Fusarium oxysporum: 6 mM for alpha-L-fuco-N-benzyl aminocyclopentitol (pH 6.8, 25°C) [Blaser 2000]; 58 mM for (1R,2R,3R,4S,5R)-4-amino-5-methylcyclopentane-1,2,3-triol (pH 6.8, 25°C) [Blaser 2000]; 125 mM for (1R,2R,3R,4R,5R)-4-amino-5-methylcyclopentane-1,2,3-triol (pH 6.8, 25°C) [Blaser 2000]; 180 mM for alpha-L-fuco-N-benzyl aminocyclopentitol (pH 6.8, 25°C) [Blaser 2000]; 1100 mM for (R)-2-aminobutanol (pH 6.8, 25°C) [Blaser 2000]; 1300 mM for (S)-2-aminobutanol (pH 6.8, 25°C) [Blaser 2000]
KM in Fusarium oxysporum: 0.48 mM for 4-nitrophenyl-alpha-L-fucopyranoside [Yamamoto 1986]; 0.87 mM for 4-nitrophenyl-alpha-L-fucopyranoside [Yano 1985]; 0.75 mM for p-nitrophenyl alpha-L-fucoside (pH 6.8, 25°C) [Blaser 2000]
Specific activity in Fusarium oxysporum: 110 µmol/min/mg [Yamamoto 1986]; 2.58 µmol/min/mg [Yano 1985]
Localisation in Fusarium oxysporum: extracellular (induction of enzyme synthesis by addition of L-fucose to the medium) [Yamamoto 1986]; extracellular (most induction of enzyme synthesis if cells grown in 2% active sludge hydrolyzate medium) [Yano 1985]
Source tissue in Fusarium oxysporum: cell culture [Yamamoto 1986, Yano 1985]
Post-translational modification in Fusarium oxysporum: glycoprotein [Yamamoto 1986]
Subunits in Fusarium oxysporum: monomer (1 * 75000, SDS-PAGE) [Yamamoto 1986]
Molecular weight in Fusarium oxysporum: 75000 Da (gel filtration) [Yamamoto 1986]; 80000 Da (gel filtration) [Yano 1985]
pH optimum in Fusarium oxysporum: 4.5-5.5 [Yano 1985]
pH range in Fusarium oxysporum: 4.5-6 (optimal activity within) [Yamamoto 1986]
Temperature optimum in Fusarium oxysporum: 60 °C [Yamamoto 1986]; 50 °C [Yano 1985]
pH stability in Fusarium oxysporum: 5.5-10 (stable within) [Yamamoto 1986]; 4-8 (stable within) [Yano 1985]
Thermal stability in Fusarium oxysporum: 45 °C (stable below) [Yamamoto 1986]; 45 °C (stable up to) [Yano 1985]
Purification in Fusarium oxysporum: homogeneous, chromatography steps [Yamamoto 1986, Yano 1985]

Protein in Pedobacter sp. CAU209: A0A7D3USC4 [Shi 2023]
Substrates and products in Pedobacter sp. CAU209: 2'-fucosyllactose + H2O -> alpha-L-fucose + lactose (39% compared to the activity with 4-nitrophenyl-alpha-L-fucopyranoside) [Shi 2023]; 4-nitrophenyl-alpha-L-fucopyranoside + H2O -> 4-nitrophenol + alpha-L-fucose [Shi 2023]; transglycosylation activity with 4-nitrophenyl-alpha-L-fucopyranoside and lactose to 4-nitrophenol and 2'-fucosyllactose [Shi 2023]
Activators (+) in Pedobacter sp. CAU209: Ba2+ (1 mM, enhances activity by 11%) [Shi 2023]; Co2+ (1 mM, enhances activity by 7%) [Shi 2023]; Cr3+ (1 mM, enhances activity by 9%) [Shi 2023]; DTT (1 mM, enhances activity by 7%) [Shi 2023]; Fe2+ (1 mM, enhances activity by 5%) [Shi 2023]; Fe3+ (1 mM, enhances activity by 6%) [Shi 2023]; Li+ (1 mM, enhances activity by 6%) [Shi 2023]; Mg2+ (1 mM, enhances activity by 6%) [Shi 2023]; Mn2+ (1 mM, enhances activity by 9%) [Shi 2023]; Na+ (1 mM, enhances activity by 6%) [Shi 2023]; Ni2+ (1 mM, enhances activity by 2%) [Shi 2023]; Triton X-100 (1 mM, enhances activity by 27%) [Shi 2023]; Zn2+ (1 mM, enhances activity by 2%) [Shi 2023]
Inhibitors (-) in Pedobacter sp. CAU209: 2-mercaptoethanol (1 mM, 93% residual activity) [Shi 2023]; Ag+ (1 mM, complete loss of activity) [Shi 2023]; Cu2+ (1 mM, 5% residual activity) [Shi 2023]; K+ (1 mM, 94% residual activity) [Shi 2023]; SDS (1 mM, 5% residual activity) [Shi 2023]
KM in Pedobacter sp. CAU209: 2-4 mM for 4-nitrophenyl-alpha-L-fucopyranoside (pH 5.5, 35°C) [Shi 2023]; 58 mM for 2'-fucosyllactose (pH 5.5, 35°C) [Shi 2023]
Specific activity in Pedobacter sp. CAU209: 19.8 µmol/min/mg (substrate: 4-nitrophenyl-alpha-L-fucopyranoside, pH 5.5, 35°C) [Shi 2023]
Subunits in Pedobacter sp. CAU209: x * 56000, SDS-PAGE [Shi 2023]
Molecular weight in Pedobacter sp. CAU209: 56000 Da (SDS-PAGE) [Shi 2023]
pH optimum in Pedobacter sp. CAU209: 5.5 [Shi 2023]
pH range in Pedobacter sp. CAU209: 4.5-7 (pH 4.5: about 70% of maximal activity, pH 7.0: about 60% of maximal activity) [Shi 2023]
Temperature optimum in Pedobacter sp. CAU209: 35 °C [Shi 2023]
Temperature range in Pedobacter sp. CAU209: 20-40 °C (20°C: about 80% of maximal activity, 40°C: about 70% of maximal activity) [Shi 2023]
pH stability in Pedobacter sp. CAU209: 3.5-10 (more than 80% of enzyme activity is retained after incubation in buffers from pH 3.5 to 10.0 for 0.5 h) [Shi 2023]
Thermal stability in Pedobacter sp. CAU209: 35 °C (stable below, half-life: 252 min) [Shi 2023]; 40 °C (half-life: 44 min) [Shi 2023]; 45 °C (half-life: 5.5 min) [Shi 2023]
Cloning in Pedobacter sp. CAU209: expression in Escherichia coli [Shi 2023]
Application in Pedobacter sp. CAU209: synthesis (the enzyme mediates the fucosylation of lactose and provides an efficient enzymatic strategy to synthesize 2'-fucosyllactose either from artificial pNP-Fuc or natural apple pomace-derived XyG-oligos) [Shi 2023]
Names used in Pedobacter sp. CAU209: FucB [Shi 2023]

Protein in Chamelea gallina: studied in [Cabezas 1979, Reglero 1976]
Natural substrates and products in Chamelea gallina: oligosaccharide + H2O -> alpha-L-fucose + ? (di-, tri- and pentasaacharides having alpha-1-2, alpha-1-3, and alpha-1-4 bonds) [Cabezas 1979, Reglero 1976]; submaxillary mucin + H2O -> alpha-L-fucose + ? (A-minus type and desialyzed, porcine) [Cabezas 1979]; thyroglobulin + H2O -> alpha-L-fucose + ? [Cabezas 1979, Reglero 1976]; Fuc-alpha-(1-2)-Gal + H2O -> alpha-L-fucose + D-galactose [Reglero 1976]; Fuc-alpha-(1-2)-Gal-beta-(1-4)-Glc + H2O -> alpha-L-fucose + lactose (2'-fucosyllactose) [Reglero 1976]; Fuc-alpha-(1-3)-Gal-beta-(1-4)-Glc + H2O -> alpha-D-fucose + lactose (3-fucosyllactose) [Reglero 1976]; Gal-beta-(1-4)-GlcNAc-[Fuc-alpha-(1-4)]-beta-(1-3)-Gal-beta-(1-4)-Glc + H2O -> alpha-L-fucose + Gal-beta-(1-4)-GlcNAc-beta-(1-3)-Gal-beta-(1-4)-Glc (lacto-N-fucopentaose III) [Reglero 1976]; GalNAc-alpha-(1-3)-Gal-[Fuc-alpha-(1-2)] + H2O -> alpha-L-fucose + GalNAc-alpha-(1-3)-Gal [Reglero 1976]; lacto-N-fucopentaose II + H2O -> alpha-L-fucose + Gal-beta-(1-3)-GlcNAc-beta-(1-3)-Gal-beta-(1-4)-Glc [Reglero 1976]; submaxillary mucin + H2O -> alpha-L-fucose + ? [Reglero 1976]
Substrates and products in Chamelea gallina: 4-nitrophenyl-alpha-L-fucopyranoside + H2O -> 4-nitrophenol + alpha-L-fucose [Cabezas 1979]; oligosaccharides + H2O -> alpha-L-fucose + ? (di-, tri- and pentasaacharides having alpha-1-2, alpha-1-3, and alpha-1-4 bonds) [Cabezas 1979, Reglero 1976]; 4-nitrophenyl-alpha-L-fucopyranoside + H2O -> 4-nitrophenol + alpha-L-fucose (can cleave alpha-(1-2)-, alpha-(1-3)- and alpha-(1-4)- fucosyl linkages) [Reglero 1976]; Fuc-alpha-(1-3)-Gal-beta-(1-4)-Glc + H2O -> alpha-L-fucose + lactose (3-fucosyllactose) [Reglero 1976]
Metals and ions in Chamelea gallina: Ca2+ (10% activation at 10 mM) [Reglero 1976]; Zn2+ (10% activation at 10 mM) [Reglero 1976]
Activators (+) in Chamelea gallina: CN- (30% activation at 10 mM) [Reglero 1976]; ethylenediaminetetraacetic acid (5% activation at 10 mM) [Reglero 1976]
Inhibitors (-) in Chamelea gallina: alpha-L-fucose (competitive inhibition at 50 mM) [Cabezas 1979, Reglero 1976]; Hg2+ (effective non-competitive inhibition at 2 mM) [Cabezas 1979, Reglero 1976]; D-fucose (15% inhibition at 50 mM) [Reglero 1976]; D-galactono-1,4-lactone (15% inhibition at 50 mM) [Reglero 1976]; D-galactose (15% inhibition at 50 mM) [Reglero 1976]; D-glucono-1,5-lactone (30% inhibition at 50 mM) [Reglero 1976]; D-glucose (15% inhibition at 50 mM) [Reglero 1976]; L-galactono-1,4-lactone (30% inhibition at 50 mM) [Reglero 1976]
KM in Chamelea gallina: 0.07 mM for 4-nitrophenyl-alpha-L-fucopyranoside [Cabezas 1979, Reglero 1976]
Specific activity in Chamelea gallina: 1620 µmol/min/mg [Reglero 1976]
Source tissue in Chamelea gallina: hepatopancreas [Cabezas 1979, Reglero 1976]
Molecular weight in Chamelea gallina: 200000 Da (gel filtration) [Cabezas 1979, Reglero 1976]
pH optimum in Chamelea gallina: 5.2 [Cabezas 1979, Reglero 1976]
pH stability in Chamelea gallina: 4-6 (stable between) [Cabezas 1979, Reglero 1976]
Thermal stability in Chamelea gallina: 60 °C (fully active for 5 min) [Cabezas 1979]; 65 °C (fully active after 5 min) [Reglero 1976]
Stability in Chamelea gallina: sensitive to repeated freezing and thawing [Reglero 1976]
Purification in Chamelea gallina: to homogeneity, isoelectric focusing [Cabezas 1979, Reglero 1976]

Protein in Fusarium proliferatum: A0A1L3GZ76 [Shvetsova 2017]; studied in [Shvetsova 2015]
Substrates and products in Fusarium proliferatum: 4-nitrophenyl alpha-L-fucopyranoside + H2O -> 4-nitrophenol + alpha-L-fucopyranose [Shvetsova 2017, Shvetsova 2015]; 6-O-alpha-L-Fuc-N,N'-diacetylchitobiose + H2O -> alpha-L-fucose + N,N'-diacetylchitobiose [Shvetsova 2017]; alpha-L-Fuc-(1->2)-beta-D-Gal-(1->4)-beta-D-GlcNAc-OMe + H2O -> alpha-L-fucose + beta-D-Gal-(1->4)-beta-D-GlcNAc-OMe [Shvetsova 2017]; alpha-L-Fuc-(1->4)-GlcNAc-poly-acrylamide polymer + H2O -> alpha-L-fucose + GlcNAc-poly-acrylamide polymer [Shvetsova 2017]; beta-D-Gal-(1->4)-[alpha-L-Fuc-(1->3)]-beta-D-GlcNAc-OMe + H2O -> ? [Shvetsova 2017]; the enzyme preferentially hydrolyzes the alpha-(1->4)-L-fucosidic linkage present in alpha-L-fucobiosides with different types of linkages. The enzyme is capable of catalyzing the transglycosylation reaction with alcohols (methanol, ethanol, and 1-propanol) and 4-nitrophenyl-containing monosaccharides as acceptors [Shvetsova 2017]; propyl alpha-L-fucopyranoside + H2O -> propanol + alpha-L-fucopyranose [Shvetsova 2017]; propyl alpha-L-fucopyranosyl-(1->2)-alpha-L-fucopyranoside + H2O -> ? [Shvetsova 2017]; propyl alpha-L-fucopyranosyl-(1->3)-alpha-L-fucopyranoside + H2O -> ? [Shvetsova 2017]; propyl alpha-L-fucopyranosyl-(1->4)-alpha-L-fucopyranoside + H2O -> ? [Shvetsova 2017]
Metals and ions in Fusarium proliferatum: Cu2+ (2 mM, enzyme retains 38% of its activity) [Shvetsova 2017]; Hg2+ (2 mM, enzyme retains 25% of its activity) [Shvetsova 2017]
Inhibitors (-) in Fusarium proliferatum: 1-deoxyfuconojirimycin [Shvetsova 2017]; alpha-L-fucose (competitive) [Shvetsova 2017]; Tris(hydroxymethyl)aminomethane [Shvetsova 2017]
Ki in Fusarium proliferatum: 0.2 mM for alpha-L-fucose (pH 5.5, 37°C) [Shvetsova 2017]; 7.1 mM for 1-deoxyfuconojirimycin (pH 5.5, 37°C) [Shvetsova 2017]; 12.2 mM for Tris(hydroxymethyl)aminomethane (pH 5.5, 37°C) [Shvetsova 2017]
KM in Fusarium proliferatum: 0.53 mM for propyl alpha-L-fucopyranosyl-(1->4)-alpha-L-fucopyranoside (pH 5.5, 37°C) [Shvetsova 2017]; 1.1 mM for 4-nitrophenyl alpha-L-fucopyranoside (pH 5.5, 37°C) [Shvetsova 2017]; 1.23 mM for propyl alpha-L-fucopyranosyl-(1->2)-alpha-L-fucopyranoside (pH 5.5, 37°C) [Shvetsova 2017]; 1.67 mM for propyl alpha-L-fucopyranoside (pH 5.5, 37°C) [Shvetsova 2017]; 3 mM for propyl alpha-L-fucopyranosyl-(1->3)-alpha-L-fucopyranoside (pH 5.5, 37°C) [Shvetsova 2017]
kcat in Fusarium proliferatum: 39.8 s-1 for 4-nitrophenyl alpha-L-fucopyranoside (pH 5.5, 37°C) [Shvetsova 2017]
Subunits in Fusarium proliferatum: monomer (1 * 67000, SDS-PAGE) [Shvetsova 2017]
Molecular weight in Fusarium proliferatum: 67000 Da (SDS-PAGE) [Shvetsova 2017]
pH optimum in Fusarium proliferatum: 5.5 [Shvetsova 2017]
pH range in Fusarium proliferatum: 4-6.5 (pH 4.0: about 60% of maximal activity, pH 6.5: about 70% of maximal activity) [Shvetsova 2017]
Temperature optimum in Fusarium proliferatum: 45 °C [Shvetsova 2017]
Temperature range in Fusarium proliferatum: 37-60 °C (37°C: about 50% of maximal activity, 60°C: about 25% of maximal activity) [Shvetsova 2017]
pI in Fusarium proliferatum: 5.21 (2D-electrophoresis) [Shvetsova 2017]
pH stability in Fusarium proliferatum: 4 (activity rapidly decreases below pH 4.0) [Shvetsova 2017]; 5-6 (stable) [Shvetsova 2017]
Thermal stability in Fusarium proliferatum: 50 °C (20 min, 55% loss of activity) [Shvetsova 2017]
Names used in Fusarium proliferatum: FpFucA [Shvetsova 2017]

Protein in Cricetulus griseus: Chinese hamster ovary cells [Gramer 1994]
Natural substrates and products in Cricetulus griseus: Fuc-alpha-(1-2)-Gal-beta-(1-4)-Glc + H2O -> alpha-L-fucose + lactose (2'-fucosyllactose) [Gramer 1994]; Fuc-alpha-(1-3)-Gal-beta-(1-4)-Glc + H2O -> alpha-D-fucose + lactose (low activity) [Gramer 1994]; Fuc-alpha-(1-3)-Gal-beta-(1-4)-Glc + H2O -> alpha-D-fucose + lactose (3-fucosyllactose) [Gramer 1994]; Fuc-alpha-(1-6)-GlcNAc + H2O -> alpha-L-fucose + N-acetyl-D-glucosamine [Gramer 1994]; gp120 oligosaccharides + H2O -> alpha-L-fucose + ? (released from recombinant CHO cell-produced gp120, glycoproteins containing fucose in alpha-1,3- and alpha-1,6-linkages are no substrates) [Gramer 1994]
Substrates and products in Cricetulus griseus: 3'-fucosyllactose + H2O -> alpha-L-fucose + ? [Gramer 1994]; 4-methylumbelliferyl-alpha-L-fucopyranoside + H2O -> 4-methylumbelliferone + alpha-L-fucose [Gramer 1994]; Fuc-alpha-(1-3)-Gal-beta-(1-4)-Glc + H2O -> alpha-L-fucose + lactose (low activity) [Gramer 1994]; Fuc-alpha-(1-3)-Gal-beta-(1-4)-Glc + H2O -> alpha-L-fucose + lactose (3-fucosyllactose) [Gramer 1994]; gp120 oligosaccharide + H2O -> alpha-L-fucose + ? [Gramer 1994]
Inhibitors (-) in Cricetulus griseus: alpha-L-fucose (competitive inhibition, Ki: 0.065 mM) [Gramer 1994]; deoxyfuconojirimycin (competitive inhibition, Ki: 0.000024 mM) [Gramer 1994]; fucosylamine (competitive inhibition, Ki: 0.014 mM) [Gramer 1994]
Ki in Cricetulus griseus: 0.000024 mM for deoxyfuconojirimycin (competitive inhibition) [Gramer 1994]; 0.014 mM for fucosylamine (competitive inhibition) [Gramer 1994]
KM in Cricetulus griseus: 0.031 mM for 4-methylumbelliferyl-alpha-L-fucopyranoside (at pH 7.0) [Gramer 1994]; 0.072 mM for 4-methylumbelliferyl-alpha-L-fucopyranoside (at pH 5.0) [Gramer 1994]; 1.02 mM for gp120 oligosaccharide (at pH 5.0) [Gramer 1994]; 1.75 mM for Fuc-alpha-(1-6)-GlcNAc (at pH 5.0) [Gramer 1994]; 1.79 mM for 2'-fucosyllactose (at pH 5.0) [Gramer 1994]; 1.9 mM for 3'-fucosyllactose (at pH 5.0) [Gramer 1994]; 10.6 mM for 2'-fucosyllactose (at pH 7.0) [Gramer 1994]
Specific activity in Cricetulus griseus: 64.8 µmol/min/mg [Gramer 1994]
Localisation in Cricetulus griseus: extracellular (normally a lysosomal glycoprotein, released by secretion and/or cell lysis) [Gramer 1994]; lysosome [Gramer 1994]
Source tissue in Cricetulus griseus: cell culture [Gramer 1994]
Post-translational modification in Cricetulus griseus: glycoprotein [Gramer 1994]
Subunits in Cricetulus griseus: monomer (1 * 51000, SDS-PAGE) [Gramer 1994]
Molecular weight in Cricetulus griseus: 51000 Da (SDS-PAGE) [Gramer 1994]
pH optimum in Cricetulus griseus: 5 (optimal hydrolysis rate for 2'-fucosyllactose and Fuc-alpha-(1-6)-GlcNAc) [Gramer 1994]; 7 (optimal hydrolysis rate for 4-methylumbelliferyl-alpha-L-fucopyranoside) [Gramer 1994]
Thermal stability in Cricetulus griseus: 37 °C (half-life: 1 h) [Gramer 1994]
Stability in Cricetulus griseus: increased half-life to 23 h at 37°C and stability to repeated freezing and thawing by addition of 0.5 mg/ml bovine serum albumin [Gramer 1994]
Storage in Cricetulus griseus: -20°C, 0.5 mg/ml bovine serum albumin, 6 months [Gramer 1994]
Purification in Cricetulus griseus: to homogeneity, affinity chromatography [Gramer 1994]

Protein in Prunus dulcis: almond [Kobata 1982, Yoshima 1979, Ogata-Arakawa 1977]
Natural substrates and products in Prunus dulcis: 2'-fucosyllactitol + H2O -> alpha-L-fucose + lactitol (alpha-fucosidase I, cleavage of alpha-(1-3)- and alpha-(1-4)-linkages in oligosaccharides and glycopeptides, doesn't cleave Fuc-alpha-(1-2)-Gal- and Fuc-alpha-(1-6)-GlcNAc-linkages) [Kobata 1982]; Fuc-alpha-(1-2)-Gal-beta-(1-4)-sorbitol + H2O -> alpha-L-fucose + Gal-beta-(1-4)-sorbitol (alpha-fucosidase II, does not cleave alpha-(1-4)-GlcNAc-, alpha-(1-3)-GlcNAc- or alpha-(1-6)-GlcNAc-linkages and does not act on lacto-N-fucopentaoitol I, which has a Fuc-alpha-(1-2)-Gal-group) [Kobata 1982]; Gal-beta-(1-3)-GlcNAc-beta-(1-3)-[Fuc-alpha-(1-4)]-Gal-beta-(1-4)-Glc + H2O -> alpha-L-fucose + Gal-beta-(1-3)-GlcNAc-beta-(1-3)-Gal-beta-(1-4)-Glc (lacto-N-fucopentaitol II, NaBH4-reduced oligosaccharide) [Kobata 1982, Ogata-Arakawa 1977]; lacto-N-fucopentaitol III + H2O -> alpha-L-fucose + ? [Kobata 1982]; lacto-N-fucopentaose II + H2O -> alpha-L-fucose + Gal-beta-(1-3)-GlcNAc-beta-(1-3)-Gal-beta-(1-4)-Glc (alpha-fucosidase II) [Kobata 1982, Yoshima 1979]; Fuc-alpha-(1-2)-Gal-beta-(1-3)-GlcNAc-beta-(1-3)-Gal-beta-(1-4)-Glc + H2O -> alpha-L-fucose + Gal-beta-(1-3)-GlcNAc-beta-(1-3)-Gal-beta-(1-4)-Glc (alpha-fucosidase I) [Yoshima 1979]; Fuc-alpha-(1-2)-Gal-beta-(1-3)-GlcNAc-beta-(1-3)-Gal-beta-(1-4)-Glc + H2O -> alpha-L-fucose + Gal-beta-(1-3)-GlcNAc-beta-(1-3)-Gal-beta-(1-4)-Glc (lacto-N-fucopentaose I) [Yoshima 1979]; 2'-fucosyllactitol + H2O -> alpha-L-fucose + lactitol (alpha-fucosidase II highly active) [Ogata-Arakawa 1977]; 3-fucosyllactitol + H2O -> alpha-L-fucose + lactitol (low activity) [Ogata-Arakawa 1977]; Fuc-alpha-(1-2)-Gal-beta-(1-3)-GlcNAc-beta-(1-4)-Glc + H2O -> Gal-beta-(1-3)-GlcNAc-beta-(1-4)-Glc + alpha-L-fucose (only hydrolysed by alpha-L-fucosidase II) [Ogata-Arakawa 1977]; Fuc-alpha-(1-2)-Gal-beta-(1-3)-GlcNAc-beta-(1-4)-Glc + H2O -> Gal-beta-(1-3)-GlcNAc-beta-(1-4)-Glc + alpha-L-fucose (lacto-N-fucopentaitol I, NaBH4-reduced oligosaccharide) [Ogata-Arakawa 1977]; Fuc-alpha-(1-2)-Gal-beta-(1-4)-Glc + H2O -> alpha-L-fucose + lactose (only hydrolysed by alpha-fucosidase II) [Ogata-Arakawa 1977]; Fuc-alpha-(1-2)-Gal-beta-(1-4)-Glc + H2O -> alpha-L-fucose + lactose (2'-fucosyllactose) [Ogata-Arakawa 1977]; Fuc-alpha-(1->2)-Gal-beta-(1->3)-[Fuc-alpha-(1->6)]GlcNAc-beta-(1->3)-Gal-beta-(1->4)GlcNAc + H2O -> alpha-L-fucose + Gal-beta-(1->3)-[Fuc-alpha-(1->6)]GlcNAc-beta-(1->3)-Gal-beta-(1->4)GlcNAc (low activity) [Ogata-Arakawa 1977]; Gal-beta-(1-3)-GlcNAc-beta-(1-3)-[Fuc-alpha-(1-4)]-Gal-beta-(1-4)-Glc + H2O -> alpha-L-fucose + Gal-beta-(1-3)-GlcNAc-beta-(1-3)-Gal-beta-(1-4)-Glc (low activity for alpha-L-fucosidase II) [Ogata-Arakawa 1977]
Natural substrates and products in Prunus dulcis: lacto-N-fucopentaitol III + H2O -> alpha-L-fucose + ? (low activity for alpha-L-fucosidase II) [Ogata-Arakawa 1977]
Substrates and products in Prunus dulcis: Fuc-alpha-(1-2)-Gal-beta-(1-4)-sorbitol + H2O -> alpha-L-fucose + Gal-beta-(1-4)-sorbitol (alpha-fucosidase II, does not cleave alpha-(1-4)-GlcNAc, alpha-(1-3)-GlcNAc or alpha-(1-6)-GlcNAc-linkages and does not act on lacto-N-fucopentaoitol I which has a Fuc-alpha-(1-2)-Gal-group) [Kobata 1982]; lacto-N-fucopentaitol II + H2O -> alpha-L-fucose + ? [Kobata 1982, Ogata-Arakawa 1977]
Metals and ions in Prunus dulcis: Ca2+ (alpha-fucosidase II, 21% activation at 10 mM) [Ogata-Arakawa 1977]
Inhibitors (-) in Prunus dulcis: 4-chloromercuriphenylsulfonic acid (slight inhibition at 1 mM) [Ogata-Arakawa 1977]; Ca2+ (alpha-fucosidase I, slight inhibition at 10 mM) [Ogata-Arakawa 1977]; L-cysteine (alpha-fucosidase I, slight inhibition at 10 mM) [Ogata-Arakawa 1977]; Mg2+ (slight inhibition at 10 mM) [Ogata-Arakawa 1977]
KM in Prunus dulcis: 0.095 mM for lacto-N-fucopentaitol III (alpha-fucosidase I) [Kobata 1982, Ogata-Arakawa 1977]; 0.1 mM for lacto-N-fucopentaitol II (alpha-fucosidase I) [Kobata 1982, Ogata-Arakawa 1977]; 0.67 mM for 2'-fucosyllactitol (alpha-fucosidase II) [Kobata 1982, Ogata-Arakawa 1977]
Specific activity in Prunus dulcis: 0.19 µmol/min/mg (alpha-L-fucosidase II) [Ogata-Arakawa 1977]; 1.46 µmol/min/mg (alpha-L-fucosidase I) [Ogata-Arakawa 1977]
Source tissue in Prunus dulcis: emulsin (two forms, alpha-fucosidase I and II) [Kobata 1982, Yoshima 1979, Ogata-Arakawa 1977]
pH optimum in Prunus dulcis: 5-6.5 (alpha-fucosidase II) [Kobata 1982, Ogata-Arakawa 1977]; 5.5 (alpha-fucosidase I) [Kobata 1982, Ogata-Arakawa 1977]
Stability in Prunus dulcis: 60% loss of activity after lyophilization [Kobata 1982]
Storage in Prunus dulcis: frozen, more than 90% of its initial activity after 3 months [Kobata 1982]
Purification in Prunus dulcis: partial, two forms [Kobata 1982, Ogata-Arakawa 1977]; to homogeneity, affinity chromatography, alpha-fucosidase I [Yoshima 1979]

References:
[Hirata 1996] Hirata, K.; Nakahara, Y.; Kimura, Y.; Funatsu, G. Purification and some properties of a beta-xylosidase and an alpha-fucosidase from apple snails (Pomacea canaliculata) (1996), Biosci. Biotechnol. Biochem., 60, 249-254.
[Hirata 1998] Hirata, K.; Aso, Y.; Yasuda, S.; Ishiguro, M. Purification of Pomacea canaliculata ?-Fucosidase Isoforms with Different Thermostabilities. (1998), Biosci. Biotechnol. Biochem., 62, 807-810.
[Gramer 1994] Gramer, M.J.; Schaffer, D.V.; Sliwkowski, M.B.; Goochee, C.F. Purification and characterization of alpha-L-fucosidase from Chinese hamster ovary cell culture supernatant (1994), Glycobiology, 4, 611-616.
[Endo 1993] Endo, T.; Tsukada, T.; Hiraiwa, M.; Uda, Y.; Kobata, A. Purification and characterization of an alpha-L-fucosidase from Pomacea canaliculata (1993), Arch. Biochem. Biophys., 302, 152-160.
[Yamamoto 1986] Yamamoto, K.; Tsuji, Y.; Kumagai, H.; Tochikura, T. Induction and purification of alpha-L-fucosidase from Fusarium oxysporum (1986), Agric. Biol. Chem., 50, 1689-1695.
[Yano 1985] Yano, T.; Yamamoto, K.; Kumagai, H.; Tochikura, T.; Yokoyama, T.; Seno, T.; Yamaguchi, H. Purification and characterization of a novel alpha-L-fucosidase from Fusarium oxysporum grown on sludge (1985), Agric. Biol. Chem., 49, 3179-3187.
[Kobata 1982] Kobata, A. alpha-L-Fucosidases from almond emulsin (1982), Methods Enzymol., 83, 625-631.
[Cabezas 1979] Cabezas, J.A.; Reglero, A.; Calvo, P.; Pedro de, M.A. Comparative stuy of alpha-L-fucosidase from three species os marine molluscs: Purification and properties (1979), Glycoconjugate Res., 2, 867-871.
[Yoshima 1979] Yoshima, H.; Takasaki, S.; Ito-Mega, S.; Kobata, A. Purification of almond emulsin alpha-L-fucosidase I by affinity chromatography (1979), Arch. Biochem. Biophys., 194, 394-398.
[Ogata-Arakawa 1977] Ogata-Arakawa, M.; Muramatsu, T.; Kobata, A. alpha-L-Fucosidases from almond emulsin: characterization of the two enzymes with different specificities (1977), Arch. Biochem. Biophys., 181, 353-358.
[Reglero 1976] Reglero, A.; Cabezas, J.A. Glycosidases of molluscs. Purification and properties of alpha-L-fucosidase from Chamelea gallina L. (1976), Eur. J. Biochem., 66, 379-387.
[Blaser 2000] Blaser, A.; Reymond, J.L. Stereoselective inhibition of alpha-L-fucosidases by N-benzyl aminocyclopentitols (2000), Org. Lett., 2, 1733-1736.
[Shvetsova 2017] Shvetsova, S.V.; Shabalin, K.A.; Bobrov, K.S.; Ivanen, D.R.; Ustyuzhanina, N.E.; Krylov, V.B.; Nifantiev, N.E.; Naryzhny, S.N.; Zgoda, V.G.; Eneyskaya, E.V.; Kulminskaya, A.A. Characterization of a new alpha-L-fucosidase isolated from Fusarium proliferatum LE1 that is regioselective to alpha-(1->4)-L-fucosidic linkage in the hydrolysis of alpha-L-fucobiosides (2017), Biochimie, 132, 54-65 .
[Liu 2016] Liu, S.; Kulinich, A.; Cai, Z.P.; Ma, H.Y.; Du, Y.M.; Lv, Y.M.; Liu, L.; Voglmeir, J. The fucosidase-pool of Emticicia oligotrophica Biochemical characterization and transfucosylation potential (2016), Glycobiology, 26, 871-879 .
[Shvetsova 2015] Shvetsova, S.; Zhurishkina, E.; Bobrov, K.; Ronzhina, N.; Lapina, I.; Ivanen, D.; Gagkaeva, T.; Kulminskaya, A. The novel strain Fusarium proliferatum LE1 (RCAM02409) produces alpha-L-fucosidase and arylsulfatase during the growth on fucoidan (2015), J. Basic Microbiol., 55, 471-479 .
[Shi 2023] Shi, R.; Yang, S.Q.; Wang, N.N.; Yan, Q.J.; Yan, X.M.; Jiang, Z.Q. Synthesis of 2-fucosyllactose from apple pomace-derived xyloglucan oligosaccharides by an alpha-L-fucosidase from Pedobacter sp. CAU209 (2023), Appl. Microbiol. Biotechnol., 107, 3579-3591.